Reaction: 1-18:2(9Z,12Z)-2-lysophosphatidylcholine + Triacylglycerol (18:1(9Z)/16:0/16:0) = Phosphatidylcholine(18:2(9Z,12Z)/16:0) + 1,2-Diacyl-sn-glycerol (1-(9Z)-octadecenoyl,2-hexadecanoyl, 18:1(9Z)/16:0)
Not balanced or not checked.
Compounds:
- 1-18:2(9Z,12Z)-2-lysophosphatidylcholine (MNXM1091653; biggM:1agpc182)
- Triacylglycerol (18:1(9Z)/16:0/16:0) (MNXM1094214; biggM:tag1819Z160160)
- Phosphatidylcholine(18:2(9Z,12Z)/16:0) (MNXM1093779; biggM:pc182n6160)
- 1,2-Diacyl-sn-glycerol (1-(9Z)-octadecenoyl,2-hexadecanoyl, 18:1(9Z)/16:0) (MNXM146745; biggM:12dgr1819Z160)

The same reaction in each source database:
- BiGG: 1-18:2(9Z,12Z)-2-lysophosphatidylcholine + Triacylglycerol (18:1(9Z)/16:0/16:0) = 1,2-Diacyl-sn-glycerol (1-(9Z)-octadecenoyl,2-hexadecanoyl, 18:1(9Z)/16:0) + Phosphatidylcholine(18:2(9Z,12Z)/16:0)

Names: Phospholipid: diacylglycerol acyltransferase (18:1(9Z)/16:0/16:0)

Source identifiers: BiGG PLDAGAT_OLE_PALM_PALM_PC_8_c
MetaNetX MNXR161859
